Organisms with evidence: Avena sativa, Avena
Source: PlantCyc 17.0

Steps:
1. α-linolenate + dioxygen => 9(S)-HpOTre (EC 1.13.11.58)
   enzyme: 9-lipoxygenase [Oryza sativa], encoded by r9-LOX1; evidence: PMID 12452441, 14634153. Note: General Background Lipoxygenases (LOX) are nonheme iron-containing enzymes that catalyze the dioxygenation of fatty acids with a 1,4-pentadiene structure and are ubiquitous among eukaryotes. In plants, LOX enzymes are known to insert oxygen at position C-9 (9-LOX) or position C-13 (13-LOX) (counting from the carboxylate group) of linoleate and α-linolenate, the most abundant fatty acids in plant membrane lipids. In most, if not all, of the plant species studied so far lipoxygenases are encoded by gene families. In several plants, suh as soybeans, there are three major lipoxygenase isoforms, which were named LOX1, LOX2 and LOX3. The oxygen is inserted into one of the carbons that participate in the cis double bonds of the substrate. During the process that bond is moved to a neighboring carbon and changes to a trans configuration. So, for example, linoleate ((9Z,12Z)-octadeca-9,12-dienoate) becomes 9(S)-hydroperoxy-10(E),12(Z)-octadecadienoate via 9-LOX activity, and (9Z,11E)-(13S)-13-hydroperoxyoctadeca-9,11-dienoate via 13-LOX activity. About This Enzyme A cDNA was isolated from rice seeds, which encodes a 9-lipoxygenase (9-LOX). The recombinant protein has equal activity towards linoleic acid and linolenic acid, and the activity is specifically a 9-LOX. Its 13-LOX activity is only 4% of the total LOX activity.
   enzyme: linolenate 9S-lipoxygenase [Solanum tuberosum], encoded by lox1:St:2. Note: A novel potato tuber lipoxygenase (LOX) has been recently characterized. Unlike any other potato LOX, it has dual positional specificity and produces equal molar amounts of 9- and 13-hydroperoxides with linoleate. The 13/9-LOX has a dramatic preference for substrate linoleate over linolenate. Its activity towards linolenate is only 15% of that to linoleate. This 13/9-lipoxygenase represents only a minor isoform in tubers.
   enzyme: linolenate 9S-lipoxygenase [Arabidopsis thaliana], encoded by LOX1 (AT1G55020); evidence: PMID 18949503, 17369372, 7567995. Note: The Arabidopsis genome has six predicted lipoxygenases. In vitro enzyme assay indicated that AtLOX-1 and AtLOX-5 are 9S-lipoxygenases which oxygenated both linoleate and linolenate with similar activities, whereas AtLOX-2, AtLOX-3, AtLOX-4 and AtLOX-6 are 13S-lipoxygenases with preferred activities towards linolenate. Gene expression analysis suggested a role in lateral root development for AtLOX-1 and ATLOX-5. The absence of wound-induced jasmonic acid accumulation in LOX2 antisense plants indicated LOX2 is required for jasmonic acid synthesis.
   enzyme: 9-lipoxygenase [Solanum tuberosum], encoded by LOX1; evidence: PMID 8702864. Note: The potato genome, like many other plant genomes, contains a large gene family of lipoxygenase. They further fall into three distinct classes, each includes a number of genes in the genome. LOX1 is mainly expressed in roots and tuber, preferentially uses linoleic acid as substrate, and has a 9-LOX specific activity. LOX2 and LOX3, are mainly expressed in leaves, preferentially use linolenic acid as substrate, and have 13-LOX specific activities.
   enzyme: linolenate 9S-lipoxygenase [Arabidopsis thaliana], encoded by LOX5 (AT3G22400); located in chloroplast; evidence: PMID 18949503, 17369372, 7567995. Note: The Arabidopsis genome has six predicted lipoxygenases. In vitro enzyme assay indicated that AtLOX-1 and AtLOX-5 are 9S-lipoxygenases which oxygenated both linoleate and linolenate with similar activities, whereas AtLOX-2, AtLOX-3, AtLOX-4 and AtLOX-6 are 13S-lipoxygenases with preferred activities towards linolenate. Gene expression analysis suggested a role in lateral root development for AtLOX-1 and ATLOX-5. The absence of wound-induced jasmonic acid accumulation in LOX2 antisense plants indicated LOX2 is required for jasmonic acid synthesis.
2. 9(S)-HpOTre + linoleate => 9(S)-HOTrE + vernolate (EC 1.11.2.3)
   no enzyme is linked to this step in the database
3. linoleoyl-CoA + H2O => H+ + linoleate + coenzyme A (EC 3.1.2)
   enzyme: cytochrome P450 fatty acid ω-hydroxylase [Petunia x hybrida], encoded by CYP86A22; evidence: PMID 19940120. Note: A cDNA clone was isolated from developing stigmas of Petunia x hybrida. The cloned sequence showed the characteristic motifs of cytochrome P450 genes, including the heme binding and oxygen activating motifs. The gene named CYP86A22 shared sequence identity with plant fatty acid ω-hydroxylases. Organ specific expression studies showed that transcripts accumulate in developing stigmas. The enzyme catalyzes the conversion of linoleoyl-CoA to linoleate. The study also demonstrated that CYP86A22 derived ω-fatty acids are precursors to the triacylglyceride and diacylglyceride estolides.

Genes (5): r9-LOX1, lox1:St:2, LOX1, LOX5, CYP86A22

The pathway described above is: vernolate biosynthesis III

Identifier: PWY-6917
Pathway class: Vernolate Biosynthesis
Expected taxonomic range: Viridiplantae
References: PMID 21784965, 18707115

Summary:
Oat produces several epoxy fatty acids in its seeds, such as 9,10-epoxy-18:0, 9,10- epoxy-18:1-12c, and 12,13-epoxy-18:1-9c. These fatty acids exist in neutral lipids like the triacylglycerols and diacylglycerols [PMID 18707115]. In oat, 9- and 13-hydroperoxy-octadecadienoic acids were reduced to the corresponding alcohols. The enzyme responsible for this conversion was believed to be done by a lipoperoxide isomerase, but it was confirmed that this reaction was catalyzed by peroxygenase [PMID 21784965]. Fatty epoxides are used as plasticizers and plastic stabilizers. Epoxidation can carried out chemically [PMID 19701136]or enzymatically, which leads to generation of useful intermediates from fats and oils, which are often used as substitutes for petroleum [PMID 21035329]. The industrial procedure requires a strong acid catalyst, researchers have tried to substitute this acid catalyst with peroxygenase enzyme from Oat [PMID 18707115]. The peroxygenase pathway in Oat has two branches, one ollows the lipoxygenase pathway and the other is a combination of lipoxygenase and peroxygenase enzymes acting on linoleic acid to yield epoxidation products [PMID 21784965].
